HSH2D (Homo sapiens): relations recorded in Comparative Toxicogenomics Database
Pathway Commons computed the links between genes from records about chemicals. Many just mean that two genes share a chemical or a treatment in the cited papers.

HSH2D has its expression controlled by TGFB1 [PMID 30165855].
HSH2D is affected by 17beta-estradiol [PMID 30165855, 31614463]; N(alpha)-methyl-L-tryptophan [PMID 31054353]; aflatoxin B1 [PMID 22100608]; all-trans-retinoic acid [PMID 33167477]; aristolochic acid A [PMID 33212167]; benzo[a]pyrene [PMID 27901495, 30157460]; benzo[e]pyrene [PMID 30157460]; cadmium atom [PMID 24376830]; calcitriol [PMID 21592394]; ethylparaben [PMID 37690743]; formaldehyde [PMID 23649840]; methapyrilene [PMID 30157460]; methotrexate [PMID 17400583]; methyl methanesulfonate [PMID 23649840]; naphthoquinone [PMID 23811387]; nickel atom [PMID 24768652, 25583101]; paracetamol [PMID 26690555]; perfluorooctanoic acid [PMID 37738295]; pinostrobin [PMID 37777166]; testosterone [PMID 21592394].